Reaction class: C1b-C1b:C1b+*-*+C6a:C1b-C5a; C1b-C5a:C1b+*+*-*+O5a+S2a:C1b-C1b
KEGG reaction class RC02981 (atom-type changes at the reaction centre, the different atoms and the matched atoms)

[Substrate-product pairs]
  Malonyl-CoA / 8-Methyl-6-nonenoic acid

[Reactions]
  2-Methylpropanoyl-CoA + 3 Malonyl-CoA <=> 8-Methyl-6-nonenoic acid (R09090)

[Pathways]
  Biosynthesis of various alkaloids (rn00996)
